Pathway figure: Major glycolytic pathways in Pectobacterium atrosepticum
Paper: Pectobacterium atrosepticum KDPG aldolase, Eda, participates in the Entner–Doudoroff pathway and independently inhibits expression of virulence determinants. Huan Wang, et al. Mol Plant Pathol. 2021 Feb;22(2):271-283. PMC7814964, FIGURE 1
Text mining of the figure suggests these Homo sapiens genes: MAEA, MAP4K3, UBR5, EDA, FBP1, RASA1

Caption: Major glycolytic pathways in Pectobacterium atrosepticum. Different metabolic pathways are displayed in different colours. Solid arrows represent reactions that are catalysed by a single enzyme, while dashed arrows indicate multiple reactions. The key products are boxed. The pectin degrading pathway is presented in red; EMP, Embden–Meyerhof–Parnas pathway (blue); ED, Entner–Doudoroff pathway (green); PP, pentose phosphate pathway (purple); 6PG, 6‐gluconate‐phosphate; Ru5P, ribulose 5‐phosphate; DKI, 5‐keto‐4‐deoxyuronate; DKII, 2,5‐diketo‐3‐deoxygluconate; KDG, 2‐keto‐3‐deoxygluconate; KDPG, 2‐keto‐3‐deoxy‐6‐phosphate‐gluconate; GAP, glyceraldehyde‐3‐phosphate
